Organism: Escherichia coli K-12 MG1655
General function: protein maturation
Specific function: Involved in the biogenesis of TorA. Acts on TorA before the insertion of the molybdenum cofactor and, as a result, probably favors a conformation of the apoenzyme that is competent for acquiring the cofactor.

Gene Ontology
Function: cytoplasm; identical protein binding; molybdopterin cofactor binding; peptide binding; protein folding; protein maturation

Protein: Chaperone protein TorD (torD, b0998, UniProt P36662)